3,5-dimethoxy-4'-methylthiostilbene
Homo sapiens, Comparative Toxicogenomics Database, MeSH C000601816

3,5-dimethoxy-4'-methylthiostilbene results in increased activity of protein:
- JUN (PMID 25149975)

3,5-dimethoxy-4'-methylthiostilbene results in decreased expression of protein:
- NFKBIA (PMID 25149975)

3,5-dimethoxy-4'-methylthiostilbene results in increased expression of mRNA:
- PTGS2 (PMID 25149975)

Effects on cell and tissue processes:
- 3,5-dimethoxy-4'-methylthiostilbene results in increased positive regulation of cell death, in Keratinocytes, Cell Line (PMID 25149975)
- 3,5-dimethoxy-4'-methylthiostilbene results in increased positive regulation of JNK cascade, in Keratinocytes, Cell Line (PMID 25149975)
